L-methionine biosynthesis via de novo pathway in Azotobacter vinelandii (strain DJ / ATCC BAA-1303)

Class: Amino-acid biosynthesis

Sub-pathway: O-succinyl-L-homoserine from L-homoserine
Step 1 of 1: Homoserine O-succinyltransferase, gene metXS (Avin_03040), UniProt C1DI67, EC 2.3.1.46
  L-homoserine + succinyl-CoA = O-succinyl-L-homoserine + CoA [RHEA:22008]
  Location: Cytoplasm
  Evidence for the pathway: by sequence model
